Organism: Xylella fastidiosa (strain Temecula1 / ATCC 700964)

Sub-pathway: CoA from (R)-pantothenate
Step 1 of 5: Type III pantothenate kinase, gene coaX (PD_1072), UniProt Q87CJ5, EC 2.7.1.33
  (R)-pantothenate + ATP = (R)-4'-phosphopantothenate + ADP + H(+) [RHEA:16373]
  Cofactors: NH4(+), K(+)
  Location: Cytoplasm
  Evidence for the pathway: by sequence model
Step 4 of 5: Phosphopantetheine adenylyltransferase, gene coaD (PD_0275), UniProt Q87EM8, EC 2.7.7.3
  (R)-4'-phosphopantetheine + ATP + H(+) = 3'-dephospho-CoA + diphosphate [RHEA:19801]
  Cofactors: Mg(2+)
  Location: Cytoplasm
  Function: Reversibly transfers an adenylyl group from ATP to 4'-phosphopantetheine, yielding dephospho-CoA (dPCoA) and pyrophosphate.
  Evidence for the pathway: by sequence model
Step 5 of 5: Dephospho-CoA kinase, gene coaE (PD_1921), UniProt Q87AA7, EC 2.7.1.24
  3'-dephospho-CoA + ATP = ADP + CoA + H(+) [RHEA:18245]
  Location: Cytoplasm
  Function: Catalyzes the phosphorylation of the 3'-hydroxyl group of dephosphocoenzyme A to form coenzyme A.
  Evidence for the pathway: by sequence model

Pathway: coenzyme A biosynthesis (cofactor biosynthesis) in Xylella fastidiosa (strain Temecula1 / ATCC 700964).
